# KIF15
Organism: Homo sapiens

Complexes listed under this subunit:
- KIF15 x3 [PDB; PDB:4bn2]
- KIFBP, KIF15 [PDB; PDB:6zph, PDB:7ryp]